MNXR200511: reaction in the MetaNetX namespace

Reaction: 2-oxoglutarate (MNXM1368744) + ergotamam (MNXM1560142) + O2 (MNXM735438) = CO2 (MNXM13) + H(+) (MNXM1) + succinate (MNXM25) + ergotamine (MNXM731772)
Mass and charge balanced.
Compounds:
- 2-oxoglutarate (MNXM1368744; chebi:16810), C5H4O5, charge -2, SMILES O=C([O-])CCC(=O)C(=O)[O-]
- ergotamam (MNXM1560142; metacycM:CPD-26612), C33H36N5O4, charge 1, SMILES C[C@H](NC(=O)[C@@H]1C=C2C3=C4C(=CNC4=CC=C3)C[C@H]2[NH+](C)C1)C(=O)N1C(=O)[C@@H]2CCCN2C(=O)[C@@H]1CC1=CC=CC=C1
- O2 (MNXM735438; chebi:15379), O2, charge 0, SMILES O=O
- CO2 (MNXM13; chebi:16526), CO2, charge 0, SMILES O=C=O
- H(+) (MNXM1; mnx:PROTON), H, charge 1, SMILES [H+]
- succinate (MNXM25; chebi:30031), C4H4O4, charge -2, SMILES O=C([O-])CCC(=O)[O-]
- ergotamine (MNXM731772; chebi:64318), C33H35N5O5, charge 0, SMILES CN1C[C@H](C(=O)N[C@]2(C)O[C@@]3(O)[C@@H]4CCCN4C(=O)[C@H](CC4=CC=CC=C4)N3C2=O)C=C2C3=C4C(=CNC4=CC=C3)C[C@H]21
EC numbers: 1.14.11

The same reaction in each source database:
- MetaCyc RXN-24055: ergotamam + dioxygen + 2-oxoglutarate => ergotamine + succinate + CO2
